One subsystem of iS_1188, a genome-scale metabolic model of Shigella flexneri 2a str. 2457T: 44 reactions and 21 genes.

1. 1,4-alpha-D-glucan transport via diffusion (extracellular to periplasm) irreversible, EC 2.4.1.161
   1,4-alpha-D-glucan [extracellular space] => 1,4-alpha-D-glucan [periplasm]
   Genes: lamB [S3562]

2. N-acetylneuraminate transport via diffusion (extracellular to periplasm)
   N-Acetylneuraminate [extracellular space] <=> N-Acetylneuraminate [periplasm]
   Genes: yjhA [S4468] or ompF [S0990] or ompC [S2429]

3. Adenosine transport via diffusion (extracellular to periplasm)
   Adenosine [extracellular space] <=> Adenosine [periplasm]
   Genes: tsx [S0356]

4. Adenosylcobalimin transport via ton system (extermal)
   Adenosylcobalamin [extracellular space] + H+ [periplasm] => Adenosylcobalamin [periplasm] + H+ [cytosol]
   Genes: btuB [S3696] and (tonB [S1341] and exbD [S3253] and exbB [S3254])

5. Aerobactin secretion (to extracellular)
   Aerobactin minus Fe3 [periplasm] + H+ [periplasm] => Aerobactin minus Fe3 [extracellular space] + H+ [cytosol]

6. Aerobactin transport via ton system (extracellular)
   Aerobactin [extracellular space] + H+ [periplasm] => Aerobactin [periplasm] + H+ [cytosol]

7. Cobinamide transport via ton system (extermal)
   Cobinamide [extracellular space] + H+ [periplasm] => Cobinamide [periplasm] + H+ [cytosol]
   Genes: btuB [S3696] and (tonB [S1341] and exbD [S3253] and exbB [S3254])

8. Cob(1)alamin transport via ton system (extermal)
   Cob(I)alamin [extracellular space] + H+ [periplasm] => Cob(I)alamin [periplasm] + H+ [cytosol]
   Genes: btuB [S3696] and (tonB [S1341] and exbD [S3253] and exbB [S3254])

9. Chloramphenicol transport via TolC system
   Chloramphenicol [periplasm] + H+ [periplasm] => Chloramphenicol [extracellular space] + H+ [cytosol]
   Genes: acrA [S0415] and acrD [S2663] and tolC [S3280]

10. Deoxyadenosine transport via diffusion (extracellular to periplasm)
   Deoxyadenosine [extracellular space] <=> Deoxyadenosine [periplasm]
   Genes: tsx [S0356]

11. Doxorubicin transport via TolC system
   Doxorubicin [periplasm] + H+ [periplasm] => Doxorubicin [extracellular space] + H+ [cytosol]
   Genes: acrA [S0415] and acrD [S2663] and tolC [S3280]

12. Deoxycytidine transport via diffusion (extracellular to periplasm)
   Deoxycytidine [extracellular space] <=> Deoxycytidine [periplasm]
   Genes: tsx [S0356]

13. Fatty acid (dodecanoate) transport via facilitated irreversible diffusion (extracellular to periplasm)
   Dodecanoate (n-C12:0) [extracellular space] => Dodecanoate (n-C12:0) [periplasm]
   Genes: fadL [S2557]

14. Deoxyuridine transport via diffusion (extracellular to periplasm)
   Deoxyuridine [extracellular space] <=> Deoxyuridine [periplasm]
   Genes: tsx [S0356]

15. Ferric 2,3-dihydroxybenzoylserine transport via ton system (extracellular)
   Ferric 2,3-dihydroxybenzoylserine [extracellular space] + H+ [periplasm] => Ferric 2,3-dihydroxybenzoylserine [periplasm] + H+ [cytosol]
   Genes: fiu and (tonB [S1341] and exbD [S3253] and exbB [S3254])

16. Fe(III)hydroxamine transport via ton system (extracellular)
   Fe(III)hydroxamate [extracellular space] + H+ [periplasm] => Fe(III)hydroxamate [periplasm] + H+ [cytosol]
   Genes: fhuA [S0145] and (tonB [S1341] and exbD [S3253] and exbB [S3254])

17. Fusidic acid transport via TolC system
   Fusidic acid [periplasm] + H+ [periplasm] => Fusidic acid [extracellular space] + H+ [cytosol]
   Genes: acrA [S0415] and acrD [S2663] and tolC [S3280]

18. Ferrichrome transport via ton system (extracellular)
   Ferrichrome [extracellular space] + H+ [periplasm] => Ferrichrome [periplasm] + H+ [cytosol]
   Genes: fhuA [S0145] and (tonB [S1341] and exbD [S3253] and exbB [S3254])

19. Fe-enterobactin transport via ton system (extracellular)
   Fe-enterobactin [extracellular space] + H+ [periplasm] => Fe-enterobactin [periplasm] + H+ [cytosol]
   Genes: fepA [S0502] and (tonB [S1341] and exbD [S3253] and exbB [S3254])

20. Copper transport out via proton antiport
   Cu+ [cytosol] + H+ [extracellular space] => Cu+ [extracellular space] + H+ [cytosol]
   Genes: ylcB [S0481] and ylcC [S0482] and cusB and ybdE [S0490]

21. Ferroxamine transport via ton system (extracellular)
   Generic ferrioxamine-Fe-III [extracellular space] + H+ [periplasm] => Generic ferrioxamine-Fe-III [periplasm] + H+ [cytosol]
   Genes: fhuA [S0145] and (tonB [S1341] and exbD [S3253] and exbB [S3254])

22. Guanine transport via diffusion (extracellular to periplasm)
   Guanine [extracellular space] <=> Guanine [periplasm]
   Genes: tsx [S0356]

23. Hexadecanoate transport via facilitated irreversible diffusion (extracellular to periplasm)
   Hexadecanoate (n-C16:0) [extracellular space] => Hexadecanoate (n-C16:0) [periplasm]
   Genes: fadL [S2557]

24. Hexadecenoate transport via facilitated irreversible diffusion (extracellular to periplasm)
   Hexadecenoate (n-C16:1) [extracellular space] => Hexadecenoate (n-C16:1) [periplasm]
   Genes: fadL [S2557]

25. Inosine transport via diffusion (extracellular to periplasm)
   Inosine [extracellular space] <=> Inosine [periplasm]
   Genes: tsx [S0356]

26. Maltohexaose transport via diffusion (extracellular to periplasm) irreversible
   Maltohexaose [extracellular space] => Maltohexaose [periplasm]
   Genes: lamB [S3562]

27. MaltopentaoseMaltotriose transport via diffusion (extracellular to periplasm) irreversible
   Maltopentaose [extracellular space] => Maltopentaose [periplasm]
   Genes: lamB [S3562]

28. Maltotriose transport via diffusion (extracellular to periplasm) irreversible
   Maltotriose [extracellular space] => Maltotriose [periplasm]
   Genes: lamB [S3562]

29. MaltotetraoseMaltotriose transport via diffusion (extracellular to periplasm) irreversible
   Maltotetraose [extracellular space] => Maltotetraose [periplasm]
   Genes: lamB [S3562]

30. MaltoseMaltotriose transport via diffusion (extracellular to periplasm) irreversible
   Maltose [extracellular space] => Maltose [periplasm]
   Genes: lamB [S3562]

31. Minocycline transport via TolC system
   H+ [periplasm] + Minocycline [periplasm] => H+ [cytosol] + Minocycline [extracellular space]
   Genes: acrA [S0415] and acrD [S2663] and tolC [S3280]

32. Myo-inositol phosphate transport via diffusion (extracellular to periplasm)
   Myo-Inositol hexakisphosphate [extracellular space] => Myo-Inositol hexakisphosphate [periplasm]

33. Glucose transport via diffusion (extracellular to periplasm)
   D-Glucose [extracellular space] => D-Glucose [periplasm]
   Genes: lamB [S3562]

34. Protoheme transport irreversible out via diffusion (periplasm to extracellular)
   Protoheme [periplasm] => Protoheme [extracellular space]

35. Octadecanoate transport via facilitated irreversible diffusion (extracellular to periplasm)
   Octadecanoate (n-C18:0) [extracellular space] => Octadecanoate (n-C18:0) [periplasm]
   Genes: fadL [S2557]

36. Octadecenoate (n-C18:1) transport via facilitated irreversible diffusion (extracellular to periplasm)
   Octadecenoate (n-C18:1) [extracellular space] => Octadecenoate (n-C18:1) [periplasm]
   Genes: fadL [S2557]

37. Tetradecanoate transport via facilitated irreversible diffusion (extracellular to periplasm)
   Tetradecanoate (n-C14:0) [extracellular space] => Tetradecanoate (n-C14:0) [periplasm]
   Genes: fadL [S2557]

38. Tetradecenoate transport via facilitated irreversible diffusion (extracellular to periplasm)
   Tetradecenoate (n-C14:1) [extracellular space] => Tetradecenoate (n-C14:1) [periplasm]
   Genes: fadL [S2557]

39. Tetracycline transport via TolC system
   H+ [periplasm] + Tetracycline [periplasm] => H+ [cytosol] + Tetracycline [extracellular space]
   Genes: acrA [S0415] and acrD [S2663] and tolC [S3280]

40. Uridine transport via diffusion (extracellular to periplasm)
   Uridine [extracellular space] <=> Uridine [periplasm]
   Genes: tsx [S0356]

41. Novobiocin transport via TolC system
   H+ [periplasm] + Novobiocin [periplasm] => H+ [cytosol] + Novobiocin [extracellular space]
   Genes: acrA [S0415] and acrD [S2663] and tolC [S3280]

42. Novobiocin transport via diffusion (extracellular to periplasm)
   Novobiocin [extracellular space] <=> Novobiocin [periplasm]
   Genes: thrL [S0001]

43. Rifampin transport via TolC system
   H+ [periplasm] + Rifampin [periplasm] => H+ [cytosol] + Rifampin [extracellular space]
   Genes: acrA [S0415] and acrD [S2663] and tolC [S3280]

44. Rifampin transport via diffusion (extracellular to periplasm)
   Rifampin [extracellular space] <=> Rifampin [periplasm]
   Genes: thrL [S0001]

Subsystem: Transport, Outer Membrane